Pathway figure: Hypothetic models for the role of F-CPE and ΔN-CPE in Wnt signaling
Paper: Carboxypeptidase E: a negative regulator of the canonical Wnt signaling pathway. N Skalka, et al. Oncogene. ;32(23):2836-2847. PMC3676431, F8

Caption: Hypothetic models for the role of F-CPE and ΔN-CPE in Wnt signaling. (a) Following binding of the Wnt ligand to its receptor, a complex containing different Wnt signaling components forms in cytoplasmic endosomes resulting in sequestration of GSK-3β and signalosome formation. The ‘β-catenin degradation complex’ is disassembled and β-catenin accumulates and translocates into the nucleolus. (b) Binding of F-CPE to Wnt and Fz affects signalosome formation and β-catenin can be efficiently degraded. (c) The ΔN-CPE splice variant expressed in cancer cells translocates into the nucleus and upregulates β-catenin mRNA transcription and protein levels to promote Wnt signaling.
